Reaction: O2 + 2 L-alpha-Methyldopa <-> 2 H2O + 2 L-alpha-Methyldopaquinone (SABIO-RK)

Agaricus bisporus: monophenol monooxygenase (EC 1.14.18.1).
  O2 + L-alpha-Methyldopa => L-alpha-Methyldopaquinone + H2O; rate law Michaelis-Menten; pH 6.8, 25 °C; Km(L-alpha-Methyldopa) 0.0068 ± 0.0002 M, Vmax 1.683e-07 ± 8.333e-09 M s^-1, kcat/Km(L-alpha-Methyldopa) 6500 ± 500 M^-1 s^-1, concentration(unknown compound) 3.8e-09 M, kcat 44.3 ± 1.8 s^-1